Reaction: acetyl-CoA (MNXM1104266) + a cytidine34 in [elongator tRNAmet] (MNXM148691) + ATP (MNXM3) + H2O (WATER) = an N4-acetylcytidine34 in [elongator tRNAmet] (MNXM17486) + H(+) (MNXM1) + ADP (MNXM40333) + CoA (MNXM727276) + phosphate (MNXM9)
Mass and charge balanced.
Compounds:
- acetyl-CoA (MNXM1104266; chebi:57288), C23H34N7O17P3S, charge -4, SMILES CC(=O)SCCNC(=O)CCNC(=O)[C@H](O)C(C)(C)COP(=O)([O-])OP(=O)([O-])OC[C@H]1O[C@@H](N2C=NC3=C2N=CN=C3N)[C@H](O)[C@@H]1OP(=O)([O-])[O-]
- a cytidine34 in [elongator tRNAmet] (MNXM148691; metacycM:Cytidine-34-tRNAmet), C9H11N3O11P2*2, charge -2, SMILES [*]OP(=O)([O-])OC[C@H]1O[C@@H](N2C=CC(N)=NC2=O)[C@H](O)[C@@H]1OP(=O)([O-])O[*]
- ATP (MNXM3; chebi:30616), C10H12N5O13P3, charge -4, SMILES NC1=NC=NC2=C1N=CN2[C@@H]1O[C@H](COP(=O)([O-])OP(=O)([O-])OP(=O)([O-])[O-])[C@@H](O)[C@H]1O
- H2O (WATER; mnx:WATER), H2O, charge 0, SMILES [H]O[H]
- an N4-acetylcytidine34 in [elongator tRNAmet] (MNXM17486; metacycM:Elongator-tRNAMet-acetylcytidine), C11H13N3O12P2*2, charge -2, SMILES [*]OP(=O)([O-])OC[C@H]1O[C@@H](N2C=CC(NC(C)=O)=NC2=O)[C@H](O)[C@@H]1OP(=O)([O-])O[*]
- H(+) (MNXM1; mnx:PROTON), H, charge 1, SMILES [H+]
- ADP (MNXM40333; chebi:456216), C10H12N5O10P2, charge -3, SMILES NC1=NC=NC2=C1N=CN2[C@@H]1O[C@H](COP(=O)([O-])OP(=O)([O-])[O-])[C@@H](O)[C@H]1O
- CoA (MNXM727276; chebi:57287), C21H32N7O16P3S, charge -4, SMILES CC(C)(COP(=O)([O-])OP(=O)([O-])OC[C@H]1O[C@@H](N2C=NC3=C2N=CN=C3N)[C@H](O)[C@@H]1OP(=O)([O-])[O-])[C@@H](O)C(=O)NCCC(=O)NCCS
- phosphate (MNXM9; chebi:43474), HO4P, charge -2, SMILES [H]OP(=O)([O-])[O-]

The same reaction in each source database:
- MetaCyc: a cytidine34 in [elongator tRNAmet] + ATP + acetyl-CoA + H2O => an N4-acetylcytidine34 in [elongator tRNAmet] + ADP + phosphate + coenzyme A + H+

Names: tRNA(Met) cytidine acetyltransferase
EC numbers: 2.3.1.193 (tRNA(Met) cytidine acetyltransferase)
Source identifiers: MetaCyc RXN0-5418
MetaNetX MNXR123266
